Organisms with evidence: Clostridium pasteurianum
Source: MetaCyc
The source copy stores no step order; order and directions below are inferred from shared metabolites.

Steps:
1. glycerol + NAD+ <=> H+ + dihydroxyacetone + NADH (EC 1.1.1.6)
   enzyme: glycerol dehydrogenase [Citrobacter freundii], encoded by dhaD (P45511); activated by Mn2+; inhibited by Zn2+
   enzyme: glycerol dehydrogenase, gene not recorded (protein glycerol dehydrogenase subunit); activated by ammonium; inhibited by N-ethylmaleimide, EDTA (competitive), 2-mercaptoethanol, iodoacetamide, dithioerythritol
   enzyme: glycerol dehydrogenase [Escherichia coli], encoded by gldA (b3945); activated by K+, ammonium, Rb+; inhibited by Cu2+, 8-hydroxyquinoline, o-phenanthroline, N-ethylmaleimide, Ca2+; located in cytosol
2. dihydroxyacetone + ATP => H+ + glycerone phosphate + ADP (EC 2.7.1.29)
   enzyme: dihydroxyacetone kinase, gene not recorded (protein dihydroxyacetone kinase subunit)
   enzyme: dihydroxyacetone kinase [Ogataea angusta], encoded by DAK (O60017)
   enzyme: dihydroxyacetone kinase [Saccharomyces cerevisiae], encoded by DAK2 (YFL053W), DAK1 (YML070W)
   enzyme: dihydroxyacetone kinase [Rattus norvegicus], encoded by Dak (Q4KLZ6)
   enzyme: dihydroxyacetone kinase [Citrobacter freundii], encoded by dhaK (P45510); activated by Ca2+ (allosteric), Mg2+ (allosteric)
   enzyme: dihdyroxyacetone kinase [Schizosaccharomyces pombe], encoded by dak2 (SPAC977.16c)
3. glycerone phosphate <=> D-glyceraldehyde 3-phosphate (EC 5.3.1.1)
   enzyme: triosephosphate isomerase [Lactococcus lactis], encoded by tpiA (LL1134)
   enzyme: D-glyceraldehyde-3-phosphate aldose-ketose-isomerase [Methanocaldococcus jannaschii], encoded by tpiA (MJ1528)
   enzyme: triosephosphate isomerase [Lactobacillus delbrueckii], encoded by tpiA (O32757)
   enzyme: triose phosphate isomerase, gene not recorded (protein cytosolic triose phosphate isomerase); inhibited by β-D-fructose 1,6-bisphosphate, 2-phosphoglycolate, succinate, ATP, citrate, 2-phospho-D-glycerate (competitive), 2,3-diphospho-D-glycerate (competitive), β-D-glucose 6-phosphate, β-D-fructofuranose 6-phosphate, 3-phospho-D-glycerate (competitive), α-D-glucopyranose 1-phosphate, phosphoenolpyruvate (competitive), chloroacetol-phosphate (irreversible)
   enzyme: triosephosphate isomerase [Methanothermobacter thermautotrophicus], encoded by tpiA (MTH_1041)
   enzyme: triosephosphate isomerase [Thermotoga maritima], encoded by pgk (TM_0689); located in cytosol
   enzyme: triosephosphate isomerase [Synechocystis sp. PCC 6803], encoded by tpiA (Q95554)
   enzyme: triosephosphate isomerase [Homo sapiens], encoded by TPI1 (P60174)
   enzyme: triose phosphate isomerase [Pyrococcus woesei], encoded by tpiA (P62003)
   enzyme: triosephosphate isomerase [Mycoplasma pneumoniae], encoded by tpiA (MPN_629)
   enzyme: triosephosphate isomerase, gene not recorded (protein cytosolic triosephosphate isomerase); inhibited by iodoacetate, arsenate (competitive), 2-phosphoglycolate (competitive), copper sulfate, p-hydroxymercuribenzoate
   enzyme: triose-phosphate isomerase [Arabidopsis thaliana], encoded by CTIMC (At3g55440); inhibited by glutathione disulfide
   enzyme: triosephosphate isomerase, gene not recorded (protein plastidic triosephosphate isomerase); inhibited by p-hydroxymercuribenzoate, copper sulfate, iodoacetate, arsenate (competitive), 2-phospho-D-glycerate (competitive)
   enzyme: triose-phosphate isomerase [Escherichia coli], encoded by tpiA (b3919); inhibited by 2-phosphoglycolate (competitive); located in cytosol
4. D-glyceraldehyde 3-phosphate + phosphate + NAD+ <=> H+ + 3-phospho-D-glyceroyl phosphate + NADH (EC 1.2.1.12)
   enzyme: glyceraldehyde-3-phosphate dehydrogenase [Thermotoga maritima], encoded by gap (TM_0688); inhibited by L-glyceraldehyde 3-phosphate (allosteric), arsenate (allosteric), D-glyceraldehyde 3-phosphate (allosteric); located in cytosol
   enzyme: NAD-dependent glyceraldehyde-3-phosphate dehydrogenase [Pinus sylvestris], encoded by GapCp1 (O65876); located in chloroplast
   enzyme: glyceraldehyde-3-phosphate dehydrogenase [Mycoplasma pneumoniae], encoded by gapA (MPN_430); located in cytosol
   enzyme: glyceraldehyde 3-phosphate dehydrogenase [Arabidopsis thaliana], encoded by GapA-1 (At3g26650)
   enzyme: NAD+-dependent glyceraldehyde-3-phosphate dehydrogenase [Streptococcus mutans], encoded by gapC (Q8DVV3); inhibited by NADH (competitive), β-D-fructose 1,6-bisphosphate (competitive), cyclic-AMP (competitive), AMP (competitive), ADP (competitive), ATP (competitive), phosphoenolpyruvate (noncompetitive)
   enzyme: glyceraldehyde 3-phosphate dehydrogenase [Solanum tuberosum], encoded by GAPC (Q8LK04)
   enzyme: glyceraldehyde-3-phosphate dehydrogenase, gene not recorded (protein GAP)
   enzyme: glyceraldehyde-3-phosphate dehydrogenase [Lactobacillus delbrueckii], encoded by gap (O32755)
   enzyme: glyceraldehyde-3-phosphate dehydrogenase [Escherichia coli], encoded by gapA (b1779); activated by arsenate; inhibited by iodoacetate; located in cytosol
   enzyme: glyceraldehyde 3-phosphate dehydrogenase, gene not recorded (protein glyceraldehyde 3-phosphate dehydrogenase subunit); inhibited by Cu2+, Hg2+, p-chloromercuribenzoate, iodoacetamide
   enzyme: glyceraldehyde-3-phosphate dehydrogenase [Ogataea angusta], encoded by GPD (HPODL_04957)
   enzyme: glyceraldehyde-3-phosphate dehydrogenase [Homo sapiens], encoded by GAPDHS (HSD-35)
   enzyme: NAD-dependent glyceraldehyde-3-phosphate dehydrogenase, gene not recorded; inhibited by NADH (competitive), 2,3-diphospho-D-glycerate (competitive)
   enzyme: glyceraldehyde-3-phosphate dehydrogenase [Homo sapiens], encoded by GAPDH (CDABP0047); located in cytoplasm
   enzyme: glyceraldehyde-3-phosphate dehydrogenase [Bacillus coagulans], encoded by gap
5. 3-phospho-D-glyceroyl phosphate + ADP <=> 3-phospho-D-glycerate + ATP (EC 2.7.2.3)
   enzyme: phosphoglycerate kinase [Homo sapiens], encoded by PGK2 (P07205); located in cytosol
   enzyme: phosphoglycerate kinase [Escherichia coli], encoded by pgk (b2926); cofactors: Mg2+; located in cytosol
   enzyme: phosphoglycerate kinase [Candida boidinii], encoded by PGK (Q5KTR2)
   enzyme: phosphoglycerate kinase [Thermotoga maritima], encoded by pgk (TM_0689); located in cytosol
   enzyme: 3-phosphoglycerate kinase, gene not recorded (protein cytosolic 3-phosphoglycerate kinase); inhibited by ATP
   enzyme: phosphoglycerate kinase [Mycoplasma pneumoniae], encoded by pgk (MPN_429); located in cytosol
   enzyme: phosphoglycerate kinase [Homo sapiens], encoded by PGK1 (MIG10)
   enzyme: 3-phosphoglycerate kinase [Spinacia oleracea], encoded by PGK1 (P29409); inhibited by ATP; located in chloroplast
   enzyme: phosphoglycerate kinase [Lactobacillus delbrueckii], encoded by pgk (O32756)
   enzyme: phosphoglycerate kinase [Synechocystis sp. PCC 6803], encoded by pgk; located in cytosol
6. 3-phospho-D-glycerate <=> 2-phospho-D-glycerate (EC 5.4.2.12)
   enzyme: 2,3-bisphosphoglycerate-independent phosphoglycerate mutase [Escherichia coli], encoded by gpmM (b3612); cofactors: Mn2+; located in cytosol
   enzyme: 2,3-bisphosphoglycerate-independent phosphoglycerate mutase [Mycoplasma pneumoniae], encoded by pgmI (MPN_628)
   enzyme: phosphoglycerate mutase [Methanothermobacter thermautotrophicus], encoded by apgM1 (MTH_1591), apgM2 (MTH_418)
   enzyme: 2,3-bisphosphoglycerate-independent phosphoglycerate mutase [Methanocaldococcus jannaschii], encoded by apgM1 (MJ1612); activated by Mg2+ (allosteric)
   enzyme: 2,3-bisphosphoglycerate-dependent phosphoglycerate mutase [Zea mays], encoded by PGAM-i (P30792); located in cytosol
   enzyme: phosphoglycerate mutase [Synechococcus elongatus], encoded by pgam1 (Q31R02)
   enzyme: 2,3-bisphosphoglycerate-independent phosphoglycerate mutase [Pyrococcus furiosus], encoded by pgm
7. 2-phospho-D-glycerate <=> phosphoenolpyruvate + H2O (EC 4.2.1.11)
   enzyme: phosphoglycerate enolase [Homo sapiens], encoded by ENO2 (P09104), ENO3 (P13929), ENO1 (P06733); located in cytosol
   enzyme: enolase [Pyrococcus furiosus], encoded by eno (PF0215); cofactors: Mn2+, Mg2+; inhibited by citrate (competitive), D-threo-isocitrate
   enzyme: enolase [Saccharomyces cerevisiae], encoded by ENO2 (YHR174W)
   enzyme: enolase, gene not recorded (protein cytosolic enolase); activated by Mg2+; inhibited by diphosphate (competitive), Ni2+ (competitive), 2-phosphoglycolate (competitive), fluoride, Ca2+ (noncompetitive)
   enzyme: enolase, gene not recorded (protein Eno); cofactors: Mg2+; inhibited by phosphate (competitive), fluoride (competitive)
   enzyme: enolase [Hevea brasiliensis], encoded by ENO1 (Q9LEJ0)
   enzyme: enolase [Synechococcus elongatus], encoded by eno (Synpcc7942_0639)
   enzyme: enolase, gene not recorded
   enzyme: phosphopyruvate hydratase [Methanothermobacter thermautotrophicus], encoded by eno (MTH_43)
   enzyme: enolase [Escherichia coli], encoded by eno (b2779); cofactors: Mg2+; inhibited by fluoride; located in cytosol, extracellular space, cytoskeleton
   enzyme: enolase [Streptococcus mutans], encoded by eno (SMU_1247); activated by Mg2+ (allosteric); inhibited by fluoride (competitive), fluoride (noncompetitive), acidulated phosphate fluoride (competitive)
   enzyme: enolase [Mycoplasma pneumoniae], encoded by eno (MPN_606)
   enzyme: enolase [Lactobacillus plantarum], encoded by eno (Q5NJY7)
   enzyme: enolase [Arabidopsis thaliana], encoded by LOC2 (At2g36530); located in cytoplasm
   enzyme: enolase, gene not recorded (protein plastidic enolase); activated by Mg2+; inhibited by Ca2+ (competitive), 2-phosphoglycolate (competitive), diphosphate (competitive), fluoride, Ni2+ (competitive)
   enzyme: enolase [Thermotoga maritima], encoded by eno; located in cytosol
   enzyme: enolase [Methylobacterium extorquens], encoded by eno
8. H+ + phosphoenolpyruvate + ADP => pyruvate + ATP (EC 2.7.1.40)
   enzyme: pyruvate kinase, gene not recorded (protein pyruvate kinase α subunit + pyruvate kinase β subunit); cofactors: K+, Mg2+; activated by D-gluconate 6-phosphate (allosteric); inhibited by oxalate, 2-oxoglutarate, citrate
   enzyme: pyruvate kinase, gene not recorded (protein pyruvate kinase subunit); activated by Co2+ (allosteric), Mn2+ (allosteric), Mg2+ (allosteric), phosphoenolpyruvate (allosteric)
   enzyme: pyruvate kinase, gene not recorded (protein pyruvate kinase subunit); cofactors: K+, Mg2+; inhibited by β-D-fructose 1,6-bisphosphate, L-glutamate (allosteric), ATP (allosteric)
   enzyme: pyruvate kinase [Escherichia coli], encoded by pykF (b1676); cofactors: K+, Mg2+; activated by Ca2+, β-D-fructose 1,6-bisphosphate (allosteric), PTSH-MONOMER (allosteric); inhibited by ATP, Ca2+, GTP, succinyl-CoA; located in cytosol
   enzyme: pyruvate kinase [Synechococcus elongatus], encoded by pyk (Q31S39)
   enzyme: pyruvate kinase, gene not recorded (protein pyruvate kinase subunit); activated by Mg2+ (allosteric), Mn2+ (allosteric), β-D-fructose 1,6-bisphosphate (allosteric), ammonium (allosteric), K+ (allosteric); inhibited by phosphate (allosteric)
   enzyme: pyruvate kinase [Lactococcus lactis], encoded by pyk (LL1332); cofactors: Mg2+; activated by β-D-fructose 1,6-bisphosphate (allosteric)
   enzyme: pyruvate kinase [Homo sapiens], encoded by PKLR (P30613)
   enzyme: pyruvate kinase, gene not recorded; cofactors: K+, Mg2+; activated by L-aspartate (allosteric); inhibited by L-glutamate (allosteric), rutin, oxalate, quercetin
   enzyme: pyruvate kinase [Escherichia coli], encoded by pykA (b1854); cofactors: K+, Mg2+; activated by D-ribose 5-phosphate, AMP (allosteric), D-glucose 6-phosphate; inhibited by phosphate (noncompetitive); located in cytosol
   enzyme: pyruvate kinase [Thermotoga maritima], encoded by pyk (TM_0208)
   enzyme: pyruvate kinase, gene not recorded (protein pyruvate kinase subunit); cofactors: K+, Mg2+; activated by L-aspartate, CMP (allosteric), GMP, AMP, phosphate, L-tryptophan, GDP, 3-phospho-D-glycerate, UDP (allosteric); inhibited by oxalate (competitive), ATP (competitive), fumarate, ATP (noncompetitive), oxalate (noncompetitive), Ni2+, Ca2+, citrate
   enzyme: pyruvate kinase [Homo sapiens], encoded by PKM2 (P14618); located in cytosol
   enzyme: pyruvate kinase, gene not recorded
   enzyme: pyruvate kinase, gene not recorded; cofactors: Mn2+, Mg2+; activated by glucose-1,6-bisphosphate, β-D-fructose 1,6-bisphosphate, cyclic-AMP; inhibited by ADP, ATP, L-alanine (allosteric), Ca2+
   enzyme: pyruvate kinase [Thermoproteus tenax], encoded by pyk
   enzyme: pyruvate kinase [Pyrococcus furiosus], encoded by PF1188
   enzyme: pyruvate kinase [Streptococcus sanguinis], encoded by pykF
9. pyruvate + coenzyme A + 2 oxidized ferredoxin [iron-sulfur] cluster <=> acetyl-CoA + CO2 + 2 reduced ferredoxin [iron-sulfur] cluster + H+ (EC 1.2.7.1)
   enzyme: pyruvate:ferredoxin oxidoreductase [Sulfolobus tokodaii], encoded by ST2300 (P72578); cofactors: a [4Fe-4S] iron-sulfur cluster, thiamine diphosphate, Mg2+
   enzyme: pyruvate synthase [Methanothermobacter thermautotrophicus], encoded by porA (MTH_1739) + porB (MTH_1738) + porC (MTH_1740) + porD (MTH_1740.1); cofactors: a [4Fe-4S] iron-sulfur cluster
   enzyme: pyruvate:ferredoxin oxidoreductase, gene not recorded; cofactors: thiamine diphosphate
   enzyme: pyruvate synthase, gene not recorded
   enzyme: pyruvate:ferredoxin oxidoreductase, gene not recorded (protein α subunit + β subunit); cofactors: a [4Fe-4S] iron-sulfur cluster, thiamine diphosphate; inhibited by coenzyme A (competitive)
   enzyme: pyruvate-ferredoxin oxidoreductase, gene not recorded
   enzyme: pyruvate:ferredoxin oxidoreductase [Thermotoga maritima], encoded by porA (TM_0017) + porB (TM_0018) + porC (TM_0015) + porD (TM_0016); cofactors: a [2Fe-2S] iron-sulfur cluster, a [4Fe-4S] iron-sulfur cluster, thiamine diphosphate; inhibited by nitrite
   enzyme: pyruvate:ferredoxin oxidoreductase [Trichomonas vaginalis], encoded by pfoA (Q27088); cofactors: a [4Fe-4S] iron-sulfur cluster, thiamine diphosphate; inhibited by acetyl-CoA (competitive)
   enzyme: pyruvate synthase [Clostridium acetobutylicum], encoded by pfoA (Q97GY6); cofactors: thiamine diphosphate; inhibited by coenzyme A
   enzyme: pyruvate-ferredoxin oxidoreductase, gene not recorded (protein pyruvate-ferredoxin oxidoreductase subunit); cofactors: thiamine, an iron-sulfur cluster
   enzyme: pyruvate:ferredoxin oxidoreductase [Hydrogenobacter thermophilus], encoded by porA (Q9LBF9) + porB (Q9LBF8) + porG (Q9LBF7) + porD (Q9LBG0)
   enzyme: pyruvate ferredoxin oxidoreductase, gene not recorded (protein pyruvate ferredoxin oxidoreductase α subunit + pyruvate ferredoxin oxidoreductase β subunit + pyruvate ferredoxin oxidoreductase δ subunit + pyruvate ferredoxin oxidoreductase γ subunit)
   enzyme: pyruvate:ferredoxin oxidoreductase, gene not recorded
   enzyme: pyruvate synthase [Pyrococcus furiosus], encoded by porG, porD, porB, porA
   enzyme: pyruvate synthase [Hydrogenobacter thermophilus], encoded by porE
   enzyme: pyruvate synthase [Methanococcus maripaludis], encoded by porD, porC, porB, porA
   enzyme: pyruvate synthase [Chlamydomonas reinhardtii], encoded by PFR1
10. 2 acetyl-CoA <=> acetoacetyl-CoA + coenzyme A (EC 2.3.1.16, 2.3.1.9)
   enzyme: acetyl-CoA C-acetyltransferase [Pseudomonas simiae], encoded by PS417_10515 (A0A1N7U0F8)
   enzyme: acetyl-CoA acetyltransferase [Homo sapiens], encoded by ACAT1 (P24752); activated by Na+ (allosteric), K+ (allosteric)
   enzyme: acetyl-CoA C-acetyltransferase [Enterococcus faecalis], encoded by mvaE (Q9FD70); inhibited by coenzyme A (competitive)
   enzyme: acetyl-CoA acetyltransferase [Clostridium kluyveri], encoded by thlA1 (A5N3I5); cofactors: L-selenomethionine
   enzyme: acetyl-CoA C-acetyltransferase, gene not recorded (protein acetyl-CoA C-acetyltransferase monomer)
   enzyme: acetyl-CoA acetyltransferase [Cupriavidus necator], encoded by phbA (H16_A1438)
   enzyme: acetyl-CoA C-acetyltransferase [Cupriavidus necator], encoded by bktB (H16_A1445)
   enzyme: acetoacetyl-CoA β-ketothiolase [Metallosphaera sedula], encoded by Msed_0656 (A4YEH9)
   enzyme: acetoacetyl-CoA thiolase, gene not recorded
   enzyme: acetyl-CoA acetyltransferase [Escherichia coli], encoded by atoB (b2224); inhibited by acetoacetyl-CoA; located in cytosol
   enzyme: acetyl-CoA acetyltransferase [Cereibacter sphaeroides], encoded by phaA (Q3IZW1)
   enzyme: acetyl-CoA acetyltransferase [Homo sapiens], encoded by ACAT2 (Q9BWD1)
   enzyme: acetyl-CoA acetyltransferase [Clostridium acetobutylicum], encoded by thl (CA_C2873); inhibited by iodoacetamide, 5,5'-dithio-bis-2-nitrobenzoate, coenzyme A (competitive), ATP, butanoyl-CoA; located in cytosol
   enzyme: acetyl-CoA C-acetyltransferase [Methylibium petroleiphilum PM1], encoded by Mpe_A3367 (A2SL81)
   enzyme: acetyl-CoA acetyltransferase [Saccharomyces cerevisiae], encoded by ERG10 (YPL028W); located in cytoplasm
   enzyme: acetyl-CoA acetyltransferase [Arabidopsis thaliana], encoded by AACT2, AACT1
   enzyme: acetyl-CoA acetyltransferase [Methanothermococcus thermolithotrophicus], encoded by mvaE (A0A384E138)
11. acetoacetyl-CoA + NADH + H+ <=> (S)-3-hydroxybutanoyl-CoA + NAD+ (EC 1.1.1.35)
   enzyme: (S)-3-hydroxybutanoyl-CoA dehydrogeanse [Methylibium petroleiphilum PM1], encoded by mdpX (A2SP28)
   enzyme: (S)-3-hydroxybutyryl-CoA dehydrogenase [Metallosphaera sedula], encoded by Msed_0399 (A4YDS4)
   enzyme: hydroxybutyryl-coA dehydrogenase [Clostridium acetobutylicum], encoded by hbd (CA_C2708)
   enzyme: (S)-3-hydroxybutyryl-CoA dehydrogenase [Clostridium beijerinckii], encoded by hbd (Q8RMI3)
12. (S)-3-hydroxybutanoyl-CoA <=> H2O + crotonyl-CoA (EC 4.2.1.150)
   enzyme: (S)-3-hydroxybutanoyl-CoA hydro-lyase (crotonoyl-CoA-forming), gene not recorded (protein enoyl-CoA hydratase subunit)
   enzyme: crotonase [Clostridium kluyveri], encoded by crt1 (A5N5C7)
   enzyme: crotonyl-CoA hydratase [Metallosphaera sedula], encoded by Msed_0399 (A4YDS4)
   enzyme: (S)-3-hydroxybutanoyl-CoA hydratase, gene not recorded (protein enoyl-CoA hydratase)
   enzyme: 3-hydroxybutyryl-CoA dehydratase [Clostridium acetobutylicum], encoded by crt (CA_C2712); inhibited by crotonyl-CoA
   enzyme: (S)-3-hydroxybutanoyl-CoA dehydrogenase [Pseudomonas putida], encoded by ech
13. crotonyl-CoA + 2 NADH + 2 oxidized ferredoxin [iron-sulfur] cluster => butanoyl-CoA + 2 NAD+ + 2 reduced ferredoxin [iron-sulfur] cluster (EC 1.3.1.109)
   enzyme: butanoyl-CoA dehydrogenase (NAD+, ferredoxin), gene not recorded
14. butanoyl-CoA + NAD(P)H + H+ <=> 1-butanal + coenzyme A + NAD(P)+ (EC 1.2.1.57)
   enzyme: butanal dehydrogenase [Clostridium acetobutylicum], encoded by adhE2 (Q9ANR5), adhE (CA_P0162)
15. 1-butanal + NADH + H+ <=> butan-1-ol + NAD+ (EC 1.1.1.-)
   enzyme: butanol dehydrogenase [Clostridium acetobutylicum], encoded by adhE (CA_P0162), adhE2 (Q9ANR5)
   enzyme: butanol dehydrogenase [Clostridium acetobutylicum], encoded by bdhB (CA_C3298); cofactors: Zn2+
   enzyme: butanol dehydrogenase [Clostridium acetobutylicum], encoded by bdhA (CA_C3299); cofactors: Zn2+; inhibited by 4,7-phenanthroline, butan-1-ol (noncompetitive), (S)-NADHX (competitive), o-phenanthroline, butanoyl-CoA (competitive), coenzyme A (competitive), acetyl-CoA (competitive), ATP (competitive)
   enzyme: butyraldehyde reductase [Saccharomyces cerevisiae], encoded by YLL056C; inhibited by Zn2+, Cu2+, Ni2+
16. H+ + 1-butanal + NADPH <=> butan-1-ol + NADP+ (EC 1.1.1.2)
   enzyme: butanal reductase [Arabidopsis thaliana], encoded by AKR4C9 (At2g37770), ChlADR (At1g54870); located in chloroplast
   enzyme: butanal reductase [Arabidopsis thaliana], encoded by SDR2b (At2g24190)
   enzyme: butanol dehydrogenase [Clostridium saccharobutylicum], encoded by adh1 (P13604)
   enzyme: butanal reducatase [Arabidopsis thaliana], encoded by ChlADR (At3g04000)
   follows step 14

Genes (81): dhaD, gldA, DAK, DAK2, Dak, dhaK, dak2, DAK1, tpiA, pgk, TPI1, CTIMC, gap, GapCp1, gapA, GapA-1, gapC, GAPC, GPD, GAPDHS, GAPDH, PGK2, PGK, PGK1, gpmM, pgmI, apgM1, PGAM-i, apgM2, pgam1, pgm, ENO2, eno, ENO1, ENO3, LOC2, pykF, pyk, PKLR, pykA, PKM2, PF1188, ST2300, porA, porB, porC, porD, pfoA, porG, porE, PFR1, PS417_10515, ACAT1, mvaE, thlA1, phbA, bktB, Msed_0656, atoB, phaA, ACAT2, thl, Mpe_A3367, ERG10, AACT2, AACT1, mdpX, Msed_0399, hbd, crt1, crt, ech, adhE2, adhE, bdhB, bdhA, YLL056C, AKR4C9, SDR2b, ChlADR, adh1

The pathway described above is: glycerol degradation to butanol

Identifier: PWY-7003
Pathway class: Fermentation to Alcohols
Sub-pathways: pyruvate fermentation to butanol I; glycerol degradation II
Expected taxonomic range: Bacteria
References: PMID 22052388

Summary:
Background

The production of biofuels from renewable feedstock is a growing field, in the face of dwindling supplies and the cost of petroleum-based fuels. The primary alcohol butanol is an excellent example of a good biofuel, and is produced by several species of Clostridium. Butanol is produced by Clostridium acetobutylicum and Clostridium pasteurianum by the process of acetone-butanol-ethanol (ABE) fermentation. However, this system is hampered by productivity limitations. To circumvent these issues Clostridium pasteurianum was chemically mutated to produce copious amounts of butanol using glycerol as the sole carbon source [PMID 22052388]. Glycerol is a good feedstock for butanol production because it is inexpensive and readily available, being a byproduct of biodiesel production.

About this Pathway

The butanol biosynthesis pathway from glycerol, depicted here is a naturally occurring one in Clostridium pasteurianum, albeit a system with a low yield of butanol due to the limitations of the naturally occurring ABE fermentation mechanism. Using the same pathway, Clostridium pasteurianum was chemically mutated using N-methyl-N'-nitro-N-nitrosoguanidine (NTG) to become a hyper producer of butanol.
